Regulon: BioR regulon
Species: Silicibacter TM1040
Database: RegPrecise 3
Biological process: Biotin biosynthesis
Regulator family: GntR/Others
Regulator locus tag: TM1040_3010
Regulog: BioR - Rhodobacterales
Regulator type: Transcription factor
Regulation mode: repressor
Size: 3 genes in 1 operons
Method: comparative genomics reconstruction; positions are relative to the first gene's start codon

Regulated operons:
- bioM-bioN-bioY. Site: TTATAGATAA at -94 (score 4.8). Genes: bioM (TM1040_3661): ATPase component BioM of energizing module of biotin ECF transporter; bioN (TM1040_3660): Transmembrane component BioN of energizing module of biotin ECF transporter; bioY (TM1040_3659): Substrate-specific component BioY of biotin ECF transporter.
